Butikacin (USAN/INN)
KEGG drug D03190

Properties
  Formula: C22H45N5O12
  Exact mass: 571.3065
  Mol weight: 571.619

Efficacy
  Antibacterial

Class
  Antibacterial
  DG01447  Aminoglycoside antibiotic

Classification
  Drug groups > Antibacterial > DG01447  Aminoglycoside antibiotic
  Antimicrobials > Antibacterials > Protein biosynthesis inhibitor > Aminoglycoside

Cross-references
  CAS: 59733-86-7
  PubChem: 17397344
  LigandBox: D03190
  NIKKAJI: J17.983C
